Aspartate--tRNA ligase, mitochondrial (gene DARS2, UniProt Q6PI48, HMDBP09252, locus 1q25.1); also called AspRS, Aspartate--tRNA ligase, Aspartyl-tRNA synthetase

Organism: Homo sapiens
Type: enzyme
EC: 6.1.1.12
Location: Mitochondrion matrix
General function: Involved in nucleotide binding
Domains: tRNA-synt_2 (PF00152), tRNA_anti (PF01336), GAD (PF02938)

Reactions:
tRNA(Asp) + L-Aspartic acid + Adenosine triphosphate = L-Aspartyl-tRNA(Asp) + Pyrophosphate + Adenosine monophosphate (experimental data; R05577)

Associated metabolites:
Adenosine monophosphate; L-Aspartic acid (PMID 17139284, 17016423, 10562565, 16597625, 8313877); Pyrophosphate; Adenosine triphosphate; Phosphate

Pathways:
Aminoacyl-tRNA biosynthesis (map00970)

Gene Ontology:
Biological process: mitochondrial asparaginyl-tRNA aminoacylation
Cellular component: nucleus; mitochondrial matrix
Component: intracellular part; cytoplasm; cell part
Function: nucleotide binding; aspartate-trna ligase activity; aminoacyl-trna ligase activity; ligase activity, forming aminoacyl-trna and related compounds; ligase activity, forming carbon-oxygen bonds; ligase activity; binding; catalytic activity; nucleoside binding; purine nucleoside binding; adenyl nucleotide binding; adenyl ribonucleotide binding; atp binding; nucleic acid binding
Molecular function: aspartate-tRNA(Asn) ligase activity; aspartate-tRNA ligase activity; tRNA binding; ATP binding
Process: cellular macromolecule metabolic process; metabolic process; trna aminoacylation for protein translation; rna metabolic process; ncrna metabolic process; trna metabolic process; biosynthetic process; aspartyl-trna aminoacylation; trna aminoacylation; macromolecule metabolic process; translation; cellular macromolecule biosynthetic process; macromolecule biosynthetic process

References:
PMID 15489334, PMID 16710414, PMID 19608861, PMID 15779907, PMID 17384640